Fenofibrate Metabolism Pathway (SMP0125319, PW126865)

Organism: Homo sapiens
Category: Metabolite Pathway / Metabolic

Summary
Fenofibrate is a peroxisome proliferator receptor alpha activator used to lower LDL-C, total-C, triglycerides, and Apo B, while increasing HDL-C in hypercholesterolemia, dyslipidemia, and hypertriglyceridemia. Fenofibrate is a fibrate that activates peroxisome proliferator activated receptor alpha (PPARα) to alter lipid metabolism and treat primary hypercholesterolemia, mixed dyslipidemia, and severe hypertriglyceridemia. Fenofibrate requires once daily dosing and has a half-life of 19-27 hours so its duration of action is long. Fenofibrate is completely hydrolyzed by liver carboxylesterase 1 to fenofibric acid. Fenofibric acid is either glucuronidated or has its carbonyl group reduced to a benzhydrol that is then glucuronidated. Glucuronidation of fenofibrate metabolites is mediated by UGT1A9. Reduction of the carbonyl group is primarily mediated by CBR1 and minorly by AKR1C1, AKR1C2, AKR1C3, and AKR1B1. 5-25% of a dose of fenofibrate is eliminated in the feces, while 60-88% is eliminated in the urine. 70-75% of the dose recovered in the urine is in the form of fenofibryl glucuronide and 16% as fenofibric acid.

Proteins
Liver carboxylesterase 1 (CES1, P23141); Carbonyl reductase [NADPH] 1 (CBR1, P16152); UDP-glucuronosyltransferase 1-9 (UGT1A9, O60656)

Compounds and other labels in the diagram
Fenofibrate; Glucuronide; Hydrogen Ion; Isopropyl alcohol; NADP; NADPH; Uridine 5'-diphosphate; Uridine diphosphate glucuronic acid; Water

References
PMID 32644645, PMID 29126136, PMID 1918003, PMID 8218228, PMID 8406473, PMID 17344335, PMID 3141401, PMID 2182121, PMID 1910331, PMID 11434514, PMID 15815621